Kinetic measurements of one enzymatic reaction
Arabidopsis thaliana: In phosphorous-containing anhydrides (EC 3.6.1), NUDT1 (Q9CA40). Source: A nudix enzyme removes pyrophosphate from dihydroneopterin triphosphate in the folate synthesis pathway of bacteria and plants (PMID 15611104).
  forward direction; cofactor Mg2+
Arabidopsis thaliana: 8-oxo-dGTP diphosphatase (EC 3.6.1.55), NUDT1 (Q9CA40). Source: Comprehensive analysis of cytosolic Nudix hydrolases in Arabidopsis thaliana (PMID 15878881).
  forward direction; cofactor Mg2+; recombinant; pH 8, 37 °C; kcat/Km(dATP) 1.1e+04 M^-1 s^-1, concentration(unknown compound) 0.0033 to 0.0167 mg/ml, kcat 0.17 s^-1, Vmax 9.667e-05 ± 1.667e-06 mol s^-1 g^-1, concentration(Mg2+) 0.005 M, Km(dATP) 1.61e-05 ± 1.3e-06 M, concentration(dATP) 5e-06 to 0.0003 M
Escherichia coli: 8-oxo-dGTP diphosphatase (EC 3.6.1.55), mutT (P08337). Source: Multiple enzyme activities of Escherichia coli MutT protein for sanitization of DNA and RNA precursor pools (PMID 15850400).
  forward direction; cofactor Mg2+; rate law Michaelis-Menten; recombinant; pH 8, 30 °C; Vmax/Km(dATP) 0.0004333 l g^-1 s^-1, concentration(Mg2+) 0.008 M, concentration(dATP) 0.0001 to 0.005 M, Vmax 4e-07 mol s^-1 g^-1, Km(dATP) 0.00093 M
Escherichia coli: ATP diphosphatase (EC 3.6.1.8).
  forward direction; rate law Michaelis-Menten; recombinant; pH 9.6, 37 °C; concentration(unknown compound) 0.05 mg/ml, Km(dATP) 0.00034 ± 5e-05 M, Vmax 3.167e-05 ± 1.667e-06 mol s^-1 g^-1, kcat/Km(dATP) 2900 M^-1 s^-1, concentration(dATP) 0.0001 to 0.002 M, concentration(Mg2+) 0.005 M, kcat 0.9967 ± 0.03833 s^-1
Leishmania major: dUTP diphosphatase (EC 3.6.1.23), O15826. Source: Kinetic properties and inhibition of the dimeric dUTPase-dUDPase from Leishmania major (PMID 11420444).
  forward direction; rate law Michaelis-Menten; pH 8, 25 °C; kcat/Km(dATP) 5100 M^-1 s^-1, concentration(unknown compound) 3e-07 M, Km(dATP) 0.001034 M, concentration(dATP) 5e-07 to 0.0005 M, kcat 5.4 s^-1
Mycobacterium smegmatis: ATP diphosphatase (EC 3.6.1.8).
  forward direction; rate law Michaelis-Menten; recombinant; pH 9.6, 37 °C; Vmax 3.833e-05 ± 5e-06 mol s^-1 g^-1, concentration(Mg2+) 0.005 M, concentration(dATP) 0.0001 to 0.002 M, concentration(unknown compound) 0.05 mg/ml, Km(dATP) 0.0014 ± 0.0003 M, kcat/Km(dATP) 983.3 M^-1 s^-1, kcat 1.4 ± 0.1667 s^-1
Mycobacterium tuberculosis: ATP diphosphatase (EC 3.6.1.8).
  forward direction; rate law Michaelis-Menten; recombinant; pH 9.6, 37 °C; concentration(Mg2+) 0.005 M, Km(dATP) 0.0012 ± 0.0003 M, kcat 1.007 ± 0.12 s^-1, kcat/Km(dATP) 866.7 M^-1 s^-1, Vmax 2.833e-05 ± 3.333e-06 mol s^-1 g^-1, concentration(unknown compound) 0.05 mg/ml, concentration(dATP) 0.0001 to 0.002 M

Reaction: H2O + dATP <-> dAMP + Diphosphate (SABIO-RK)